POU3F3 (POU class 3 homeobox 3)
Homo sapiens, CollecTRI

Content: signed transcription factor to target gene interactions collected from curated and text-mined resources

Activated targets (1):
- EGR2 (early growth response 2): GEREDB; PMID 15713637

Targets with no sign in the literature, counted as activated by default (3):
- WNT1 (Wnt family member 1): ExTRI; PMID 19527706
- OXT (oxytocin/neurophysin I prepropeptide): ExTRI; PMID 8713948
- NES (nestin): ExTRI; PMID 19147497
